Dolichyl beta-D-mannosyl phosphate (cpd12504) in ModelSEED biochemistry

formula C21H38O9P, charge -1, mass 465.0

Formed in:
- GDP-mannose + Dolichyl phosphate <=> GDP + Dolichyl beta-D-mannosyl phosphate (rxn49393)
Consumed in:
- H2O + Dolichyl beta-D-mannosyl phosphate <=> D-Mannose + Dolichyl phosphate (rxn05972, EC 3.1.4.49)
- Dolichyl beta-D-mannosyl phosphate + L-seryl-[protein] <=> H+ + Dolichyl phosphate + 3-O-(alpha-D-mannosyl)-L-seryl-[protein] (rxn49135)
- Dolichyl beta-D-mannosyl phosphate + alpha-D-Man-(1->2)-alpha-D-Man-(1->2)-alpha-D-Man-(1->3)-[alpha-D-Man-(1->6)]-beta-D-Man-(1->4)-beta-D-GlcNAc-(1->4)-alpha-D-GlcNAc-diphosphodolichol <=> H+ + Dolichyl phosphate + alpha-D-Man-(1->2)-alpha-D-Man-(1->2)-alpha-D-Man-(1->3)-[alpha-D-Man-(1->3)-alpha-D-Man-(1->6)]-beta-D-Man-(1->4)-beta-D-GlcNAc-(1->4)-alpha-D-GlcNAc-diphosphodolichol (rxn49885)
- Dolichyl beta-D-mannosyl phosphate + alpha-D-Man-(1->2)-alpha-D-Man-(1->2)-alpha-D-Man-(1->3)-[alpha-D-Man-(1->3)-alpha-D-Man-(1->6)]-beta-D-Man-(1->4)-beta-D-GlcNAc-(1->4)-alpha-D-GlcNAc-diphosphodolichol <=> H+ + Dolichyl phosphate + alpha-D-Man-(1->2)-alpha-D-Man-(1->2)-alpha-D-Man-(1->3)-[alpha-D-Man-(1->2)-alpha-D-Man-(1->3)-alpha-D-Man-(1->6)]-beta-D-Man-(1->4)-beta-D-GlcNAc-(1->4)-alpha-D-GlcNAc-diphosphodolichol (rxn49886)
- Dolichyl beta-D-mannosyl phosphate + alpha-D-Man-(1->2)-alpha-D-Man-(1->2)-alpha-D-Man-(1->3)-[alpha-D-Man-(1->2)-alpha-D-Man-(1->3)-alpha-D-Man-(1->6)]-beta-D-Man-(1->4)-beta-D-GlcNAc-(1->4)-alpha-D-GlcNAc-diphosphodolichol <=> H+ + Dolichyl phosphate + alpha-D-Man-(1->2)-alpha-D-Man-(1->2)-alpha-D-Man-(1->3)-[alpha-D-Man-(1->2)-alpha-D-Man-(1->3)-[alpha-D-Man-(1->6)]-alpha-D-Man-(1->6)]-beta-D-Man-(1->4)-beta-D-GlcNAc-(1->4)-alpha-D-GlcNAc-diphosphodolichol (rxn49887)
- Dolichyl beta-D-mannosyl phosphate + alpha-D-Man-(1->2)-alpha-D-Man-(1->2)-alpha-D-Man-(1->3)-[alpha-D-Man-(1->2)-alpha-D-Man-(1->3)-[alpha-D-Man-(1->6)]-alpha-D-Man-(1->6)]-beta-D-Man-(1->4)-beta-D-GlcNAc-(1->4)-alpha-D-GlcNAc-diphosphodolichol <=> H+ + Dolichyl phosphate + alpha-D-Man-(1->2)-alpha-D-Man-(1->2)-alpha-D-Man-(1->3)-[alpha-D-Man-(1->2)-alpha-D-Man-(1->3)-[alpha-D-Man-(1->2)-alpha-D-Man-(1->6)]-alpha-D-Man-(1->6)]-beta-D-Man-(1->4)-beta-D-GlcNAc-(1->4)-alpha-D-GlcNAc-diphosphodolichol (rxn49888)
- Dolichyl beta-D-mannosyl phosphate + L-threonyl-[protein] <=> H+ + Dolichyl phosphate + 3-O-(alpha-D-Mannosyl)-L-threonyl-[protein] (rxn53491)